Dasabuvir Action Pathway (PW127519)

Organism: Homo sapiens
Category: Drug Action

Summary
Dasabuvir is a direct-acting antiviral agent used to treat specific hepatitis C virus (HCV) infections in combination with other antiviral agents, Ombitasvir, Paritaprevir, and Ritonavir. Hepatitis C virus lipoviroparticles enter target hepatocytes via receptor-mediated endocytosis. The lipoviroparticles attach to LDL-R and SR-B1, and then the virus binds to CD81 and subsequently claudin-1 and occludin, which mediate the late steps of viral entry. The virus is internalized by clathrin-dependent endocytosis. RNA is released from the mature Hepatitis C virion and translated at the rough endoplasmic reticulum into a single Genome polyprotein. The genome polyprotein is cleaved by host and viral proteases into 10 viral proteins. The nucleocapsid protein core and the two envelope proteins E1 and E2 form the N terminus of the polyprotein and are the structural components of HCV virions. The precursor also gives rise to the viroporin p7 and six non-structural (NS) proteins. Dasabuvir is an inhibitor of the Hepatitis C Virus (HCV) Nonstructural protein 5B, which is an RNA-dependent RNA polymerase. RNA polymerase is required for viral RNA replication and assembly of HCV virions. By binding to nonstructural protein 5B outside of the active site of the enzyme, dasabuvir induces a conformational change. Viral RNA replication complexes localize to lipid raft-containing, detergent-resistant membranes created by the viral protein NS4B. For full viral replication and maturation, nonstructural protein 5B is required so viral RNA replication cannot occur. Envelope glycoproteins are acquired through budding into the endoplasmic reticulum lumen. The immature, non-infective virions are released via the cellular golgi apparatus.

Proteins
Solute carrier organic anion transporter family member 1B1 (SLCO1B1, Q9Y6L6)

Compounds and other labels in the diagram
Liver; Magnesium; Protein; Ribosome; Zinc (II) ion

References
PMID 21497514, PMID 24882169, PMID 25665437, PMID 26567871, PMID 28497432, PMID 29126136, PMID 22303022, PMID 17487147, PMID 20813137